# archaeal glyceryl transferase
KEGG ortholog K28566
Symbol: aliB
EC: 2.5.1.-
